A lipid-related gene of Macaca mulatta (LIPID MAPS Proteome Database).

This is ECH1, enoyl CoA hydratase 1, peroxisomal (Macaca mulatta).